A KEGG ortholog group

[Functional classification]
* KEGG Orthology (KO) > Brite Hierarchies > Protein families: signaling and cellular processes > Transporters
* Enzymes > 1. Oxidoreductases > 1.20  Acting on phosphorus or arsenic in donors > 1.20.2  With a cytochrome as acceptor > 1.20.2.1  arsenate reductase (cytochrome c)
* Enzymes > 1. Oxidoreductases > 1.20  Acting on phosphorus or arsenic in donors > 1.20.9  With a copper protein as acceptor > 1.20.9.1  arsenate reductase (azurin)
* Transporters > Other transporters > Transmembrane electron carriers

The ortholog described above: arsenite oxidase large subunit
KEGG ortholog K08356
Symbol: aoxB
EC: 1.20.2.1, 1.20.9.1

[Cross-references]
* GO: 0050611
* TC: 5.A.3.6

[References]
* Branco R et al. Identification of an aox system that requires cytochrome c in the highly arsenic-resistant bacterium Ochrobactrum tritici SCII24. Appl Environ Microbiol 75:5141-7 (2009) PMID:19525272 [EC:1.20.2.1]
* Ellis PJ et al. Crystal structure of the 100 kDa arsenite oxidase from Alcaligenes faecalis in two crystal forms at 1.64 A and 2.03 A. Structure 9:125-32 (2001) PMID:11250197 [EC:1.20.9.1]
